ppnP
Escherichia coli K-12 MG1655, RegulonDB 14.5

Location: 408177-408461, forward strand
Promoter sequences: the transcription start is the capital letter

Genes in order:
1. ppnP (b0391): nucleoside phosphorylase PpnP

Transcription units:
- ppnP, from promoter ppnPp, start -29 from ppnP, sequence gcggaattactggtgtaattttgcgtgacagccagcgcctctggcccctatagtgaagtaGatgttcaactaccaaacagg. Weak evidence.
